Organism: Escherichia coli (strain K12 / DH10B)

Member: Anaerobic nitric oxide reductase transcription regulator NorR, gene norR (ECDH10B_2877), UniProt B1XCN6
  Function: Required for the expression of anaerobic nitric oxide (NO) reductase, acts as a transcriptional activator for at least the norVW operon. Activation also requires sigma-54. Not required for induction of the aerobic NO-detoxifying enzyme NO dioxygenase. Binds to the promoter region of norVW, to a consensus target sequence, GT-(N7)-AC, which is highly conserved among proteobacteria (By similarity).
Member: Anaerobic nitric oxide reductase flavorubredoxin, gene norV (ECDH10B_2878), UniProt B1XCN7
  Cofactors: Fe cation, FMN
  Location: Cytoplasm
  Function: Anaerobic nitric oxide reductase; uses NADH to detoxify nitric oxide (NO), protecting several 4Fe-4S NO-sensitive enzymes. Has at least 2 reductase partners, only one of which (NorW, flavorubredoxin reductase) has been identified. NO probably binds to the di-iron center; electrons enter from the reductase at rubredoxin and are transferred sequentially to the FMN center and the di-iron center. Also able to function as an aerobic oxygen reductase (By similarity).
Member: Nitric oxide reductase FlRd-NAD(+) reductase, gene norW (ECDH10B_2879), UniProt B1XCN8, EC 1.18.1.-
  2 reduced [nitric oxide reductase rubredoxin domain] + NAD(+) + H(+) = 2 oxidized [nitric oxide reductase rubredoxin domain] + NADH [RHEA:42960]
  Cofactors: FAD
  Location: Cytoplasm
  Function: One of at least two accessory proteins for anaerobic nitric oxide (NO) reductase. Reduces the rubredoxin moiety of NO reductase (By similarity).

Pathway: nitric oxide reduction (nitrogen metabolism) in Escherichia coli (strain K12 / DH10B).
